Relations of Homo sapiens phenylacetyl-CoA(4-) in Recon X, through Pathway Commons
These relations were computed from reaction records, so a cited paper may support only one of the underlying steps.

phenylacetyl-CoA(4-) is produced from coenzyme A(4-) [PMID 10434065, 11470804, 12616642]; phenylacetate.
phenylacetyl-CoA(4-) is used to produce N(2)-phenylacetyl-L-glutaminate [PMID 931988]; coenzyme A(4-) [PMID 931988].
phenylacetyl-CoA(4-) reacts with L-glutamine.